# bothrolysin
EC 3.4.24.50
Class: Hydrolases > Acting on peptide bonds (peptidases) > Metalloendopeptidases
Also called: Bothrops metalloendopeptidase J; J protease

Reaction
  Cleavage of Gln4!His, Ser9!His and Ala14!Leu of insulin B chain and Pro!Phe of angiotensin I

Comment
  A 22.5 kDa endopeptidase from the venom of the jararaca snake (Bothrops jararaca), insensitive to phosphoramidon at 0.5 mM. In peptidase family M12 (astacin family)

History
  EC 3.4.24.50 created 1992

References
  Tanizaki MM et al. Purification and some characteristics of a zinc metalloprotease from the venom of Bothrops jararaca (jararaca). Toxicon 27:747-55 (1989) PMID:2781574
